Tricin Biosynthesis and Bioengineering
Tricin Biosynthesis and Bioengineering. Pui Ying Lam, et al. Front Plant Sci. 2021;12:733198. PMC8426635, F7

Current understanding on lignin biosynthesis in grasses. (A) Monolignol biosynthetic pathways. Major activity of COMT/CAldOMT in monolignol biosynthetic pathways is indicated. (B) Radical coupling of tricin and monolignols to produce tricin-lignin polymers. 4CL, 4-hydroxycinnamate:CoA ligase; C3H, p-coumarate 3-hydroxylase; HCT, p-hydroxycinnamoyl-CoA:quinate/shikimate esterase; APX, ascorbate peroxidase; C3'H, p-coumaroyl ester 3-hydroxylase; CSE, caffeoyl shikimate esterase; CCoAOMT, caffeoyl-CoA O-methyltransferase; CAld5H, coniferaldehyde 5-hydroxylase; COMT, caffeic acid O-methyltransferases; CAldOMT, 5-hydroxyconiferaldehyde O-methyltransferase; CCR, cinnamoyl-CoA reductase; CAD, cinnamyl alcohol dehydrogenase; PMT, p-coumaroyl-CoA:monolignol transferase; LAC, laccase; and PRX, peroxidase. In green: general phenylpropanoid pathway. In purple: flavonoid biosynthetic pathways. In blue: monolignol biosynthetic pathways. T, tricin; M, monolignols and their derivatives; pCA, p-coumarate; and Ac, acetate.

Possible Homo sapiens genes, matched automatically to the figure's text: PRX, CAD, COMT
